Glycosaminoglycan degradation (pae00531)

Organism: Pseudomonas aeruginosa PAO1
Source: PAMDB

Proteins
Beta-hexosaminidase (nagZ, PA3005)

Metabolites
Water